MNXR110618: R06890

Reaction: H(+) (MNXM1) + 4-ethylphenol (MNXM6877) + O2 (MNXM735438) + NADPH (MNXM738702) = S-1-(4-hydroxyphenyl)-ethanol (MNXM5535) + NADP(+) (MNXM5) + H2O (WATER)
Mass and charge balanced.
Compounds:
- H(+) (MNXM1; mnx:PROTON), H, charge 1, SMILES [H+]
- 4-ethylphenol (MNXM6877; chebi:49584), C8H10O, charge 0, SMILES CCC1=CC=C(O)C=C1
- O2 (MNXM735438; chebi:15379), O2, charge 0, SMILES O=O
- NADPH (MNXM738702; chebi:57783), C21H26N7O17P3, charge -4, SMILES NC(=O)C1=CN([C@@H]2O[C@H](COP(=O)([O-])OP(=O)([O-])OC[C@H]3O[C@@H](N4C=NC5=C4N=CN=C5N)[C@H](OP(=O)([O-])[O-])[C@@H]3O)[C@@H](O)[C@H]2O)C=CC1
- S-1-(4-hydroxyphenyl)-ethanol (MNXM5535; metacycM:CPD-10597), C8H10O2, charge 0, SMILES C[C@H](O)C1=CC=C(O)C=C1
- NADP(+) (MNXM5; chebi:58349), C21H25N7O17P3, charge -3, SMILES NC(=O)C1=CC=C[N+]([C@@H]2O[C@H](COP(=O)([O-])OP(=O)([O-])OC[C@H]3O[C@@H](N4C=NC5=C4N=CN=C5N)[C@H](OP(=O)([O-])[O-])[C@@H]3O)[C@@H](O)[C@H]2O)=C1
- H2O (WATER; mnx:WATER), H2O, charge 0, SMILES [H]O[H]
EC numbers: 1.14.13.-

The same reaction in each source database:
- KEGG R06890: 4-Ethylphenol + NADPH + H+ + Oxygen <=> 1-(4'-Hydroxyphenyl)ethanol + NADP+ + H2O
- ModelSEED rxn04699 (R06890): NADPH + O2 + H+ + p-Ethylphenol = H2O + NADP + 1-(4'-Hydroxyphenyl)ethanol
